Organism: Mus musculus
Source: CORUM 5.0

Subunits:
- Adrb1
- Pde4d

Complex: Adrb1-Pde4d9 complex